# Frangulin B
KEGG compound C10349

[Properties]
Formula: C20H18O9
Exact mass: 402.0951
Mol weight: 402.35

[Classification]
Lipids > PK  Polyketides > PK13 Aromatic polyketides > PK1304 Anthracenes and phenanthrenes
Phytochemical compounds > Polyketides > Anthraquinones > Anthraquinone type
Glycosides > O-glycosides > Anthraquinone glycosides

[Cross-references]
CAS: 14101-04-3
PubChem: 12535
ChEBI: 5168
KNApSAcK: C00002825
J-GLOBAL: J216.865K
